# References for The A15.5L Viroporin (A15.5L-VP) Family (TC 1.A.143)

Basu, K., M. Krugliak, and I.T. Arkin. (2023). Viroporins of Mpox Virus. Int J Mol Sci 24:.